Pathway: 2-deoxy-D-ribose 1-phosphate degradation
Organism: Gloeobacter violaceus (strain ATCC 29082 / PCC 7421)

Class: Carbohydrate degradation

Sub-pathway: D-glyceraldehyde 3-phosphate and acetaldehyde from 2-deoxy-alpha-D-ribose 1-phosphate
Step 2 of 2: Deoxyribose-phosphate aldolase, gene deoC (gll3538), UniProt Q7NFI7, EC 4.1.2.4
  2-deoxy-D-ribose 5-phosphate = D-glyceraldehyde 3-phosphate + acetaldehyde [RHEA:12821]
  Location: Cytoplasm
  Evidence for the pathway: by sequence model
